Relations of Homo sapiens BCL2L11 in PhosphoSitePlus, through Pathway Commons

BCL2L11 has its phosphorylation controlled by AKT1 [PMID 16282323, 23312004, 23911959, 30923040]; AURKA [PMID 19690332, 23186163, 23749302, 23912711]; CDK1 [PMID 12591950, 22071694]; MAPK1 [PMID 14555991, 14676826, 15486195, 17525735, 18063582, 18174237 and 6 more]; MAPK3 [PMID 14555991, 14676826, 15486195, 17525735, 18063582, 18174237 and 6 more]; MAPK8 [PMID 12591950, 14673001, 15470142, 22071694].